MNXR203966: reaction in the MetaNetX namespace

Reaction: (R)-3-Hydroxydodecanoyl-[acyl-carrier protein] + NADP(+) = 3-Oxododecanoyl-[acyl-carrier protein] + NADPH
Not balanced or not checked.
Compounds:
- (R)-3-Hydroxydodecanoyl-[acyl-carrier protein] (MNXM1563587; vmhM:3hddecACP), C23H43N2O9PS*, charge -1, SMILES [*]OP(=O)([O-])OCC(C)(C)C(O)C(=O)NCCC(=O)NCCSC(=O)CC(O)CCCCCCCCC
- NADP(+) (MNXM5; chebi:58349), C21H25N7O17P3, charge -3, SMILES NC(=O)C1=CC=C[N+]([C@@H]2O[C@H](COP(=O)([O-])OP(=O)([O-])OC[C@H]3O[C@@H](N4C=NC5=C4N=CN=C5N)[C@H](OP(=O)([O-])[O-])[C@@H]3O)[C@@H](O)[C@H]2O)=C1
- 3-Oxododecanoyl-[acyl-carrier protein] (MNXM1563604; vmhM:3oddecACP), C23H41N2O9PS*, charge -1, SMILES [*]OP(=O)([O-])OCC(C)(C)C(O)C(=O)NCCC(=O)NCCSC(=O)CC(=O)CCCCCCCCC
- NADPH (MNXM738702; chebi:57783), C21H26N7O17P3, charge -4, SMILES NC(=O)C1=CN([C@@H]2O[C@H](COP(=O)([O-])OP(=O)([O-])OC[C@H]3O[C@@H](N4C=NC5=C4N=CN=C5N)[C@H](OP(=O)([O-])[O-])[C@@H]3O)[C@@H](O)[C@H]2O)C=CC1

The same reaction in each source database:
- VMH 3OAR120: Nicotinamide adenine dinucleotide phosphate - reduced + h + 3-Oxododecanoyl-[acyl-carrier protein] => Nicotinamide adenine dinucleotide phosphate + (R)-3-Hydroxydodecanoyl-[acyl-carrier protein]
